# Operon: murGC , peptidoglycan synthesis (PW001883)

Organism: Escherichia coli K-12 MG1655
Source: ECMDB

## Proteins
D-alanine--D-alanine ligase B (ddlB, b0092, P07862); DNA-directed RNA polymerase subunit alpha (rpoA, b3295, P0A7Z4); DNA-directed RNA polymerase subunit beta (rpoB, b3987, P0A8V2); DNA-directed RNA polymerase subunit beta' (rpoC, b3988, P0A8T7); Isoleucyl-tRNA synthetase (ileS, b0026, P00956); Superoxide dismutase [Fe] (sodB, b1656, P0AGD3); UDP-N-acetylglucosamine--N-acetylmuramyl-(pentapeptide) pyrophosphoryl-undecaprenol N-acetylglucosamine transferase (murG, b0090, P17443); UDP-N-acetylmuramate--L-alanine ligase (murC, b0091, P17952)